DTTP biosynthesis in Haemophilus ducreyi (strain 35000HP / ATCC 700724)

Class: Pyrimidine metabolism

Member: Thymidylate synthase, gene thyA (HD_1005), UniProt Q7VMH2, EC 2.1.1.45
  dUMP + (6R)-5,10-methylene-5,6,7,8-tetrahydrofolate = 7,8-dihydrofolate + dTMP [RHEA:12104]
  Location: Cytoplasm
  Function: Catalyzes the reductive methylation of 2'-deoxyuridine-5'-monophosphate (dUMP) to 2'-deoxythymidine-5'-monophosphate (dTMP) while utilizing 5,10-methylenetetrahydrofolate (mTHF) as the methyl donor and reductant in the reaction, yielding dihydrofolate (DHF) as a by-product. This enzymatic reaction provides an intracellular de novo source of dTMP, an essential precursor for DNA biosynthesis.
  Evidence for the pathway: by sequence model
